2-C-methyl-D-erythritol2-4-cyclodiphosphate (cpd08301) in ModelSEED biochemistry

formula C5H10O9P2, charge -2, mass 276.0; SMILES C[C@@]1(CO)OP(=O)([O-])OP(=O)([O-])OC[C@H]1O; InChIKey SFRQRNJMIIUYDI-UHNVWZDZSA-L

Synonyms: (6S,7R)-7-hydroxy-6-(hydroxymethyl)-6-methyl-1,3,5,2,4-trioxadiphosphocane-2,4-diolate 2,4-dioxide; 2-C-Methyl-D-erythritol 2,4-cyclodiphosphate; 2-C-methyl-D-erythritol 2,4-cyclic diphosphate; 2-C-methyl-D-erythritol 2,4-cyclic diphosphate dianion; 2-C-methyl-D-erythritol 2,4-cyclodiphosphate; 2-C-methyl-D-erythritol-2,4-cyclodiphosphate; 2-c-methyl-d-erythritol-2,4-cyclodiphosphate; 3-Methyl-1,2,3,4-tetrahydroxybutane-1,3-cyclic bisphosphate

KEGG C11453; MetaCyc 2C-METH-D-ERYTHRITOL-CYCLODIPHOSPHATE; ChEBI 58483; BiGG 2mecdp

Formed in:
- H2O + 1-Hydroxy-2-methyl-2-butenyl 4-diphosphate + 2 Oxidized-ferredoxins <=> H+ + 2-C-methyl-D-erythritol2-4-cyclodiphosphate + 2 Reduced-ferredoxins (rxn26477, EC 1.17.7.1)
- 2-Phospho-4-(Cytidine-5-diphosphate)-2-C-methyl-D-erythritol <=> CMP + 2-C-methyl-D-erythritol2-4-cyclodiphosphate (rxn34020, EC 4.6.1.12)
- H2O + 1-Hydroxy-2-methyl-2-butenyl 4-diphosphate + Oxidized-flavodoxins <=> H+ + 2-C-methyl-D-erythritol2-4-cyclodiphosphate + Reduced-flavodoxins (rxn43581, EC 1.17.7.3)
- H2O + 1-Hydroxy-2-methyl-2-butenyl 4-diphosphate + 2 oxidized [2Fe-2S]-[ferredoxin] <=> H+ + 2-C-methyl-D-erythritol2-4-cyclodiphosphate + 2 reduced [2Fe-2S]-[ferredoxin] (rxn49746)
- H2O + 2 H+ + 1-Hydroxy-2-methyl-2-butenyl 4-diphosphate + Oxidized flavodoxin <=> 2-C-methyl-D-erythritol2-4-cyclodiphosphate + Reduced flavodoxin (rxn51757)
Consumed in:
- CMP + 2-C-methyl-D-erythritol2-4-cyclodiphosphate => 2-phospho-4--cytidine5-diphospho-2-C-methyl-D-erythritol (rxn03910, EC 4.6.1.12)
- NADH + 2-C-methyl-D-erythritol2-4-cyclodiphosphate => H2O + NAD + 1-Hydroxy-2-methyl-2-butenyl 4-diphosphate (rxn05293)
- 2-C-methyl-D-erythritol2-4-cyclodiphosphate + Protein dithiol <=> H2O + H+ + 1-Hydroxy-2-methyl-2-butenyl 4-diphosphate + Protein disulfide (rxn06991, EC 1.17.4.3)
- H+ + 2-C-methyl-D-erythritol2-4-cyclodiphosphate => H2O + 1-Hydroxy-2-methyl-2-butenyl 4-diphosphate (rxn10092)
- H+ + 2-C-methyl-D-erythritol2-4-cyclodiphosphate + 2 Reducedferredoxin <=> H2O + 1-Hydroxy-2-methyl-2-butenyl 4-diphosphate + 2 Oxidizedferredoxin (rxn14070, EC 1.17.7.1)
- 5 H+ + 5 2-C-methyl-D-erythritol2-4-cyclodiphosphate + 2 Reducedferredoxin <=> 5 H2O + 5 1-Hydroxy-2-methyl-2-butenyl 4-diphosphate + 2 Oxidizedferredoxin (rxn31548)
- 2 H+ + 2-C-methyl-D-erythritol2-4-cyclodiphosphate + ProThio <=> H2O + 1-Hydroxy-2-methyl-2-butenyl 4-diphosphate + ProDS (rxn34021, EC 1.17.4.3)